hexb (ZFIN:ZDB-GENE-030131-2333)
Organism: Danio rerio
Type: Gene Ontology causal activity model

Annotated activities:
- hexb has hexosaminidase activity [PMID 31140649]
- hexb acts causally upstream of or within angiogenesis [PMID 19389629]